Organism: Schizosaccharomyces pombe 972h-

Components:
- vps15 (Serine/threonine-protein kinase vps15, UniProt O42900)
- vps38 (Vacuolar protein sorting-associated protein 38, UniProt O60149)
- pik3 (Phosphatidylinositol 3-kinase pik3, UniProt P50520)
- atg6 (Vacuolar protein sorting-associated protein atg6, UniProt P87117)

EC: 2.7.1.137
Rhea reactions: RHEA:12709
Evidence: biological system reconstruction evidence based on inference from background scientific knowledge used in manual assertion (ECO:0005547)
References: PMID 34499173

Complex: Phosphatidylinositol 3-kinase complex, class III, type II
Complex Portal accession: CPX-25772
Also called: Autophagy-specific vps34 PI3-kinase complex I

A phosphatidylinositol 3-kinase complex that specifically phosphorylates 1-phosphatidyl-1D-myo-inositol(1-) (CHEBI:57880) in an ATP- and Mn(2+)-dependent manner. May function in vacuolar protein sorting.

Gene Ontology: 1-phosphatidylinositol-3-kinase activity (GO:0016303); phosphatidylinositol 3-kinase complex, class III, type II (GO:0034272)